Pathway figure: Role for PPAR signaling in alternative (M2) macrophage activation
Paper: Coordination of inflammation and metabolism by PPAR and LXR nuclear receptors. Cynthia Hong, et al. Curr Opin Genet Dev. ;18(5):461-467. PMC2641014, Figure 2

Caption: A role for PPAR signaling in alternative (M2) macrophage activation. Recentr studies suggest that cytokines such as IL-4 and IL-13 promote alternative macrophage activation through a pathway that requires PPARγ and PPARδ transcriptional activity. PPARs directly regulate expression of the M2 marker Arg I and promote mitochondrial biogenesis and oxidative metabolism to support the M2 phenotype. The balance between less inflammatory M2 cells and classically activated M1 macrophages is altered in mice lacking PPARs and has been proposed be involved in the pathogenesis of insulin resistance.
